Complex: dnaA-dnaB-dnaC loader complex
Organism: Escherichia coli K-12
Complex Portal accession: CPX-1950
Assembly: Hetero-oligomer

The dnaB helicase is associated with a inhibitory/loader protein, dnaC, an AAA+ ATPase which, together with dnaA, chaperones two dnaB hexamers onto single-stranded DNA strands during initiation of replication. dnaA loads one dnaB-dnaC complex (CPX-1934) on the top strand near the left border of oriC and a second dnaB-dnaC complex on the lower strand next to dnaA box R1.

Gene Ontology: DNA binding (GO:0003677); DNA replication initiation (GO:0006270)

Components:
- dnaA (Chromosomal replication initiator protein DnaA, UniProt P03004)
- dnaB (Replicative DNA helicase DnaB, UniProt P0ACB0), 6 copies
- dnaC (Replicative helicase loader DnaC, UniProt P0AEF0), 3 copies

EC: 3.6.4.12
Evidence: physical interaction evidence used in manual assertion (ECO:0000353); intact:EBI-6505446
References: PMID 20129058